Maternal Physiological Variations Induced by Chronic Gestational Hypoxia: 1H NMR-Based Metabolomics Study
Maternal Physiological Variations Induced by Chronic Gestational Hypoxia: 1H NMR-Based Metabolomics Study. Jing-Xian Xie, et al. Molecules. 2022 Nov;27(22):8013. PMC9693043, F8

Metabolic pathway of maternal rat affected by hypoxia during pregnancy.
